# Pemoline
KEGG compound C07899

Properties
* Formula: C9H8N2O2
* Exact mass: 176.0586
* Mol weight: 176.17

Comment
* Same as: D00744

Cross-references
* CAS: 2152-34-3
* PubChem: 10101
* ChEBI: 7953
* NIKKAJI: J4.432F
